A compound

## Properties
- Formula: C15H24
- Exact mass: 204.1878
- Mol weight: 204.3511

## Reactions
- trans,trans-Farnesyl diphosphate <=> this compound + Diphosphate (R12261, EC 4.2.3.199)

Name of this compound: (-)-5-Epieremophilene
KEGG compound C22045

## Cross-references
- PubChem: 384585105
